Equation: (S)-malate + NADP(+) = oxaloacetate + NADPH + H(+)
Participants:
- (S)-malate [(S)-malate(2−)]: CHEBI:15589; formula C4H4O5, charge -2; SMILES O=C([O-])C[C@H](O)C(=O)[O-]
- NADP(+) [NADP(3−)]: CHEBI:58349; formula C21H25N7O17P3, charge -3; SMILES NC(=O)c1ccc[n+]([C@@H]2O[C@H](COP(=O)([O-])OP(=O)([O-])OC[C@H]3O[C@@H](n4cnc5c(N)ncnc54)[C@H](OP(=O)([O-])[O-])[C@@H]3O)[C@@H](O)[C@H]2O)c1
- oxaloacetate [oxaloacetate(2−)]: CHEBI:16452; formula C4H2O5, charge -2; SMILES O=C([O-])CC(=O)C(=O)[O-]
- NADPH [NADPH(4−)]: CHEBI:57783; formula C21H26N7O17P3, charge -4; SMILES NC(=O)C1=CN([C@@H]2O[C@H](COP(=O)([O-])OP(=O)([O-])OC[C@H]3O[C@@H](n4cnc5c(N)ncnc54)[C@H](OP(=O)([O-])[O-])[C@@H]3O)[C@@H](O)[C@H]2O)C=CC1
- H(+) [hydron]: CHEBI:15378; formula H, charge 1; SMILES [H+]
Reaction SMILES (left to right): O=C([O-])C[C@H](O)C(=O)[O-].NC(=O)C1=CC=C[N+]([C@@H]2O[C@H](COP(=O)([O-])OP(=O)([O-])OC[C@H]3O[C@@H](N4C=NC5=C4N=CN=C5N)[C@H](OP(=O)([O-])[O-])[C@@H]3O)[C@@H](O)[C@H]2O)=C1>>O=C([O-])CC(=O)C(=O)[O-].NC(=O)C1=CN([C@@H]2O[C@H](COP(=O)([O-])OP(=O)([O-])OC[C@H]3O[C@@H](N4C=NC5=C4N=CN=C5N)[C@H](OP(=O)([O-])[O-])[C@@H]3O)[C@@H](O)[C@H]2O)C=CC1.[H+]
Status: approved, chemically balanced.
Specific form of: a (2S)-2-hydroxycarboxylate + NADP(+) = a 2-oxocarboxylate + NADPH + H(+) (RHEA:42768)

Enzymes curated in Swiss-Prot (18 proteins, 16 organisms):
- Aeropyrum pernix (strain ATCC 700893 / DSM 11879 / JCM 9820 / NBRC 100138 / K1): mdh (Q9YEA1; experimental; PMID:19555779)
- Methanocaldococcus jannaschii (strain ATCC 43067 / DSM 2661 / JAL-1 / JCM 10045 / NBRC 100440) (Methanococcus jannaschii): mdh (Q60176; experimental; PMID:10850983, PMID:10998181, PMID:19555779)
- Methanothermobacter marburgensis (strain ATCC BAA-927 / DSM 2133 / JCM 14651 / NBRC 100331 / OCM 82 / Marburg) (Methanobacterium thermoautotrophicum): mdh (D9PVI7; experimental; PMID:9639601)
- Methanothermus fervidus (strain ATCC 43054 / DSM 2088 / JCM 10308 / V24 S): mdh (P16142; experimental; PMID:10850983)
- Arabidopsis thaliana (Mouse-ear cress): At5g58330 (Q8H1E2; curator inference)
- Flaveria bidentis (Coastal plain yellowtops) (Ethulia bidentis): (P46489)
- Medicago sativa (Alfalfa): MDH1 (O48902)
- Mesembryanthemum crystallinum (Common ice plant) (Cryophytum crystallinum): MDH1 (Q05145)
- Methanococcus maripaludis (strain DSM 14266 / JCM 13030 / NBRC 101832 / S2 / LL): mdh (Q6LZI3; by similarity)
- Methanopyrus kandleri (strain AV19 / DSM 6324 / JCM 9639 / NBRC 100938): mdh (Q8TWG5; by similarity)
- Methanosphaera stadtmanae (strain ATCC 43021 / DSM 3091 / JCM 11832 / MCB-3): mdh (Q2NGI3; by similarity)
- Methanothermobacter thermautotrophicus (strain ATCC 29096 / DSM 1053 / JCM 10044 / NBRC 100330 / Delta H) (Methanobacterium thermoautotrophicum): mdh (O26290; by similarity); comC (O27273; by similarity)
- Pisum sativum (Garden pea) (Lathyrus oleraceus): (P21528)
- Sorghum bicolor (Sorghum) (Sorghum vulgare): (P17606); (P37229)
- Spinacia oleracea (Spinach): MDH (P52426)
- Zea mays (Maize): (P15719)

Literature: PMID:13345798, PMID:9639601, PMID:5637713, PMID:19555779, PMID:11855723, PMID:4313528

Enzyme classification: EC 1.1.1.299, malate dehydrogenase [NAD(P)(+)]; EC 1.1.1.82, malate dehydrogenase (NADP(+))
Gene Ontology function: GO:0046554 L-malate dehydrogenase (NADP+) activity
Cross-references: MetaCyc MALATE-DEHYDROGENASE-NADP%2b-RXN; KEGG R00343; MetaCyc RXN-10813
Rhea entry RHEA:10824.
